MNXR119203: reaction in the MetaNetX namespace

Reaction: O-aminobenzaldehyde (MNXM147240) + O2 (MNXM735438) + NADPH (MNXM738702) = anthranilate (MNXM188) + NADP(+) (MNXM5) + H2O (WATER)
Mass and charge balanced.
EC numbers: 1.14.13

The same reaction in each source database:
- MetaCyc RXN-15191: O-aminobenzaldehyde + dioxygen + NADPH => anthranilate + NADP+ + H2O
- ModelSEED rxn41550: NADPH + O2 + O-aminobenzaldehyde = H2O + NADP + Anthranilate
